EXT1 (Homo sapiens): relations recorded in Comparative Toxicogenomics Database
Pathway Commons computed the links between genes from records about chemicals. Many just mean that two genes share a chemical or a treatment in the cited papers.

EXT1 has its expression controlled by NOG [PMID 27188386].
EXT1 is affected by (-)-cotinine [PMID 22851337]; 17beta-estradiol [PMID 19167446]; Arsenic [PMID 25304211]; CGP 52608 [PMID 28238834]; Delta(9)-tetrahydrocannabinol [PMID 29691375]; Enterolactone [PMID 19167446]; N(alpha)-methyl-L-tryptophan [PMID 31054353]; S-(1,2-dichlorovinyl)-L-cysteine [PMID 35811015]; Salinomycin [PMID 19682730]; Selenium [PMID 19244175]; Vincristine [PMID 23649840]; Vitamin E [PMID 19244175]; Zinc deficiency [PMID 18593933]; aflatoxin B1 [PMID 27153756]; all-trans-retinoic acid [PMID 33167477]; aristolochic acid A [PMID 33212167]; atrazine [PMID 22378314]; benzo[a]pyrene [PMID 19770486, 20064835, 20106945, 21632981, 27901495]; benzo[a]pyrene diol epoxide I [PMID 19150397, 20382639]; bisphenol A [PMID 21932408, 25181051, 29275510, 30816183, 31601247]; butan-1-ol [PMID 29432896]; cadmium atom [PMID 35301059]; cisplatin [PMID 19561079, 27392435]; cobalt dichloride [PMID 19320972]; copper(II) sulfate [PMID 19549813].
EXT1 is affected by coumestrol [PMID 19167446]; cyclosporin A [PMID 27989131]; dorsomorphin [PMID 27188386]; formaldehyde [PMID 20655997]; leflunomide [PMID 28988120]; ozone [PMID 35835166]; panobinostat [PMID 26272509, 27188386]; paracetamol [PMID 21420995, 29067470, 33387578]; picoxystrobin [PMID 33512557]; protein kinase inhibitor [PMID 28003376]; rigosertib [PMID 22351695]; sodium arsenite [PMID 12634122]; sunitinib [PMID 31533062]; temozolomide [PMID 31758290]; trichostatin A [PMID 24935251, 26272509, 27188386]; urethane [PMID 28818685]; valproic acid [PMID 23179753, 24383497, 24935251, 26272509, 27188386, 28001369 and 1 more].
EXT1 is in a complex with RORA.